A compound

## Properties
  Formula: C36H65NO13
  Exact mass: 719.4456
  Mol weight: 719.90

## Reactions
  S-Adenosyl-L-methionine + this compound <=> S-Adenosyl-L-homocysteine + Erythromycin (R05520, EC 2.1.1.254)
  Erythromycin D + NADPH + H+ + Oxygen <=> this compound + NADP+ + H2O (R05522, EC 1.14.13.154)
  this compound + dTDP-L-megosamine <=> Megalomicin A + dTDP (R06506)

## Pathways
  Biosynthesis of 12-, 14- and 16-membered macrolides (map00522)
  Metabolic pathways (map01100)
  Biosynthesis of secondary metabolites (map01110)

## Modules
  Erythromycin biosynthesis, propanoyl-CoA + methylmalonyl-CoA => deoxyerythronolide B => erythromycin A/B (M00774)

## Classification
  Lipids > PK  Polyketides > PK04 Macrolides and lactone polyketides

The compound described above: Erythromycin C
KEGG compound C06616

## Cross-references
  PubChem: 8842
  ChEBI: 64258 64273
  LIPIDMAPS: LMPK04000009
  NIKKAJI: J15.156D
